MNXR151877: R06598

Reaction: Rifamycin W = Protorifamycin I
Not balanced or not checked.
Compounds:
- Rifamycin W (MNXM734367; chebi:32099), C35H45NO11, charge 0, SMILES CC1=C(O)C2=C3C(=O)C=C(NC(=O)/C(C)=C\C=C\[C@H](C)[C@H](O)[C@@H](C)[C@@H](O)[C@@H](C)[C@H](O)[C@H](C)[C@@H](O)[C@@H](CO)/C=C(\C)C2=O)C(=O)C3=C1O
- Protorifamycin I (MNXM740107; chebi:32068), C35H45NO10, charge 0, SMILES CC1=C(O)C2=C3C(=O)C=C(NC(=O)/C(C)=C\C=C\[C@H](C)[C@H](O)[C@@H](C)[C@@H](O)[C@@H](C)[C@H](O)[C@H](C)[C@@H](O)[C@@H](CO)/C=C(\C)C2=O)C(=O)C3=C1

The same reaction in each source database:
- KEGG R06598: Protorifamycin I <=> Rifamycin W
- ModelSEED rxn04450 (R06598): Protorifamycin I = Rifamycin W
